RHEA:76011: (3R)-hydroxybutanoate tetramer + H2O = (3R)-hydroxybutanoate trimer + (R)-3-hydroxybutanoate + H(+)

Participants:
- (3R)-hydroxybutanoate tetramer [(3R)-3-{[(3R)-3-{[(3R)-3-{[(3R)-3-hydroxybutanoyl]oxy}butanoyl]oxy}butanoyl]oxy}butanoate]: CHEBI:140384; formula C16H25O9, charge -1; SMILES C[C@H](CC(=O)[O-])OC(=O)C[C@@H](C)OC(=O)C[C@@H](C)OC(=O)C[C@@H](C)O
- H2O [water]: CHEBI:15377; formula H2O, charge 0; SMILES O
- (3R)-hydroxybutanoate trimer [(3R)-3-{[(3R)-3-{[(3R)-3-hydroxybutanoyl]oxy}butanoyl]oxy}butanoate]: CHEBI:140385; formula C12H19O7, charge -1; SMILES C[C@H](CC(=O)[O-])OC(=O)C[C@@H](C)OC(=O)C[C@@H](C)O
- (R)-3-hydroxybutanoate [(R)-3-hydroxybutyrate]: CHEBI:10983; formula C4H7O3, charge -1; SMILES C[C@@H](O)CC(=O)[O-]
- H(+) [hydron]: CHEBI:15378; formula H, charge 1; SMILES [H+]
Reaction SMILES (left to right): C[C@H](CC(=O)[O-])OC(=O)C[C@@H](C)OC(=O)C[C@@H](C)OC(=O)C[C@@H](C)O.[H]O[H]>>C[C@H](CC(=O)[O-])OC(=O)C[C@@H](C)OC(=O)C[C@@H](C)O.C[C@@H](O)CC(=O)[O-].[H+]
Status: approved, chemically balanced.

Enzymes curated in Swiss-Prot (1 proteins, 1 organisms):
- Cupriavidus necator (strain ATCC 17699 / DSM 428 / KCTC 22496 / NCIMB 10442 / H16 / Stanier 337) (Ralstonia eutropha): phaZc, 3-hydroxybutyrate-oligomer hydrolase (Q4W8C9; physiological direction left-to-right; experimental; PMID:16030206)

Literature: PMID:12775684, PMID:16030206
